Candidate Mus musculus genes, from OCR of the figure and alias matching: Hnrnpa1, Sp1, H2ax, Hif1a

Caption: Melatonin treatment reduces HNSCC cell metastasis through inhibiting the expression of MMP-9 by targeting the ERK/JNK signal pathway to mediate histone acetylation and SP-1 expression. Melatonin inhibits HNSCC cell proliferation through upregulating p38, H2AX and p53 expression and downregulating the expression of hnRNPA1 and mir-24. Melatonin supplementation suppresses NHSCC cells angiogenesis by reducing the expression of angiogenesis molecular markers, HIF-1α and VEGF. ERK, mitogen-activated protein kinase; JNK, c-Jun N-terminal kinase; MMP-9, matrix metalloproteinase 9; H2AX, H2A histone family member X; hnRNPA1, heterogeneous nuclear ribonucleoprotein A1; HIF-1α, hypoxia inducible factor 1 alpha subunit; VEGF, vascular endothelial growth factor.
Paper: Melatonin as a potential inhibitory agent in head and neck cancer. Chia-Ming Yeh, et al. Oncotarget. 2017 Oct 27;8(52):90545-90556. PMC5685773, F2
Pathway figure: Melatonin as a potential inhibitory agent in head and neck cancer
